Reaction: S-Adenosyl-L-methionine + trans-Aconitate <-> S-Adenosyl-L-homocysteine + (E)-2-(Methoxycarbonylmethyl)butenedioate (SABIO-RK)
KEGG Reaction: R05764
MetaNetX Reaction: MNXR109819
Rhea Reaction: 22202 22203 22200 22201
MetaCyc Reaction: 2.1.1.145-RXN

Saccharomyces cerevisiae: trans-aconitate 3-methyltransferase (EC 2.1.1.145).
  - trans-Aconitate + S-Adenosyl-L-methionine => S-Adenosyl-L-homocysteine + (E)-2-(Methoxycarbonylmethyl)butenedioate; rate law Michaelis-Menten; recombinant; pH 7, 37 °C; concentration(S-Adenosyl-L-methionine) 2e-06 M, Vmax/Km(trans-Aconitate) 0.001132 l g^-1 s^-1, Km(trans-Aconitate) 0.00066 ± 6e-05 M, concentration(trans-Aconitate) 0.0002 to 0.016 M, Vmax 7.467e-07 ± 6.333e-08 mol s^-1 g^-1
Saccharomyces cerevisiae: trans-aconitate 3-methyltransferase (EC 2.1.1.145), TMT1 (P32643). Source: 3-Isopropylmalate is the major endogenous substrate of the Saccharomyces cerevisiae trans-aconitate methyltransferase (PMID 15147181).
  - S-Adenosyl-L-methionine + trans-Aconitate => S-Adenosyl-L-homocysteine + (E)-2-(Methoxycarbonylmethyl)butenedioate; rate law Michaelis-Menten; recombinant; pH 7, 30 °C; concentration(unknown compound) 0.0008 mg/ml, concentration(trans-Aconitate) 0 to 0.001 M, Km(trans-Aconitate) 5.3e-05 M, Vmax 1.162e-06 mol s^-1 g^-1, Vmax/Km(trans-Aconitate) 0.0219 l g^-1 s^-1, concentration(S-Adenosyl-L-methionine) 1e-05 M
Also curated for: Saccharomyces cerevisiae EC 2.1.1.145 trans-aconitate 3-methyltransferase (PMID 11695919).